Regulog: RbsR - Clostridia-1
Species: Clostridia-1
Database: RegPrecise 3
Biological process: Ribose utilization
Effector: Ribose
Regulator family: LacI
Regulator type: Transcription factor
Regulation mode: repressor
Genomes: Clostridium perfringens ATCC 13124 (4 genes); Clostridium tetani E88 (6 genes); Clostridium novyi NT (6 genes); Clostridium butyricum 5521 (7 genes)
Most common sites: CTAGTTAATCGGTTCACTGA, TCACTGAATCGGTTAACTAG, TTAGTGAACCGGTTAAGTAA, TAATTTAACCGGTTAAATTA, TAATAGAAGCAGTTAAATTT

Regulated gene orthologs, most conserved first:
- rbsD (D-ribose pyranase (D-ribose mutarotase) (EC 5.5.1.n1)): 4 of 4 genomes (CPF_1883, CTC02351, NT01CX_0165, CBY_2443)
- rbsA (Ribose ABC transport system, ATP-binding protein RbsA (TC 3.A.1.2.1)): 4 of 4 genomes (CPF_1882, CTC02350, NT01CX_0164, CBY_2442)
- rbsC (Ribose ABC transport system, permease protein RbsC (TC 3.A.1.2.1)): 4 of 4 genomes (CPF_1881, CTC02349, NT01CX_0163, CBY_2441)
- rbsK (Ribokinase (EC 2.7.1.15)): 3 of 4 genomes (CPF_1884, CTC02352, NT01CX_0166)
- rbsB (Ribose ABC transport system, periplasmic ribose-binding protein RbsB (TC 3.A.1.2.1)): 3 of 4 genomes (CTC02347, NT01CX_0162, CBY_2440)
- rbsR (Ribose operon transcriptional regulator, LacI family): 3 of 4 genomes (CTC02346, NT01CX_0161, CBY_2437)
- tal (transaldolase): 1 of 4 genomes (CBY_2439)
- tkt (transketolase): 1 of 4 genomes (CBY_2438)
